tRNA Splicing (MetaCyc pathway class)

ModelSEED biochemistry holds 9 reactions in this class.

Broader classes: Nucleic Acid Processing; Macromolecule Modification

Pathways whose reactions all fall in this class (2):
- tRNA splicing I (8 reactions)
- tRNA splicing II (2 reactions)